Cell type: Embryo, seed
Species: Arabidopsis_thaliana
Database: GreenCells
Tissue: seed

Published markers (1):
- AT4G11080: -; https://doi.org/10.1038/s41477-021-00922-0
